MNXR116421: RXN-10622.c

Reaction: UNKNOWN (MNXM1104964) + 1,4-dihydroxy-6-naphthoate (MNXM6586) = cyclic dehypoxanthinylfutalosinate (MNXM7216)
Not balanced or not checked.
Compounds:
- UNKNOWN (MNXM1104964; seedM:cpd28297)
- 1,4-dihydroxy-6-naphthoate (MNXM6586; chebi:64254), C11H7O4, charge -1, SMILES O=C([O-])C1=CC2=C(O)C=CC(O)=C2C=C1
- cyclic dehypoxanthinylfutalosinate (MNXM7216; chebi:64270), C14H13O7, charge -1, SMILES O=C([O-])C1=CC=C2C(=C1)C(=O)CC[C@@]21OC(O)[C@H](O)[C@@H]1O

The same reaction in each source database:
- ModelSEED rxn20984 (RXN-10622.c): Cyclic de-hypoxanthine futalosine = 1,4-Dihydroxy-6-naphthoate + UNKNOWN
